Curated chemical-gene interactions, Comparative Toxicogenomics Database
Organism: Homo sapiens

Effects on cell and tissue processes:
- the compound inhibits the reaction [Peroxynitrous Acid results in decreased cellular metabolic process], in Human Umbilical Vein Endothelial Cells (PMID 12477967)

Compound: FeCl tetrakis-2-(triethyleneglycolmonomethylether)pyridylporphyrin (MeSH C471469)
